WNT signaling pathway
WNT as a driver and dependency in cancer. Marie J Parsons, et al. Cancer Discov. ;11(10):2413-2429. PMC8487948, F1

In the absence of WNT ligand (inactive WNT signaling), accumulated β-catenin bound in the destruction complex by AXIN and APC is phosphorylated by CK1α, and GSK3 leading to its ubiquitination and proteasomal degradation by β-TrCP/YAP/TAZ. In the presence of WNT ligands (active WNT signaling), LRP5/6 and FZD co-receptors associate leading to activation and recruitment of AXIN1/2 and DVL to the membrane, disrupting the destruction complex. This results in stabilization and nuclear localization of β-catenin. In the nucleus, β-catenin binds to the TCF/LEF, recruiting co-activators p300 and CBP to induce WNT target gene target transcription. Created with BioRender.com

Automatic matches of the figure's words to Homo sapiens gene names (unchecked): LRP6, LRP5, WLS, PORCN, APC, ZNRF3, RNF43, LGR4, LGR5, LGR6, BCL9
